Solute carrier family 22 member 1 (gene SLC22A1, UniProt A7MBE0, BMDBP01355)

Organism: Bos taurus
Type: enzyme
General function: Carbohydrate transport and metabolism
Specific function: Translocates a broad array of organic cations with various structures and molecular weights including the model compounds 1-methyl-4-phenylpyridinium (MPP), tetraethylammonium (TEA), N-1-methylnicotinamide (NMN), 4-(4-(dimethylamino)styryl)-N-methylpyridinium (ASP), the endogenous compounds choline, guanidine, histamine, epinephrine, adrenaline, noradrenaline and dopamine, and the drugs quinine, and metformin. The transport of organic cations is inhibited by a broad array of compounds like tetramethylammonium (TMA), cocaine, lidocaine, NMDA receptor antagonists, atropine, prazosin, cimetidine, TEA and NMN, guanidine, cimetidine, choline, procainamide, quinine, tetrabutylammonium, and tetrapentylammonium. Translocates organic cations in an electrogenic and pH-independent manner. Translocates organic cations across the plasma membrane in both directions. Transports the polyamines spermine and spermidine. Transports pramipexole across the basolateral membrane of the proximal tubular epithelial cells. The choline transport is activated by MMTS. Regulated by various intracellular signaling pathways including inhibition by protein kinase A activation, and endogenously activation by the calmodulin complex, the calmodulin-dependent kinase II and LCK tyrosine kinase (By similarity).

Associated metabolites
Choline; L-Tyrosine; Spermine; Spermidine; Guanidine; N-Methyl-D-aspartic acid